Mir466d (MGI:MGI:3718531)
GO-CAM causal activity model. Organism: Mus musculus.

Annotated activities:
- Mir466d acts causally upstream of or within positive regulation of transcription by RNA polymerase II (input Ccnb1) [direct assay: PMID 22053081]
Other statements:
- Mir466d (part of RISC complex) [direct assay: PMID 23185045]